# U4atac/U6atac.U5 small nuclear ribonucleoprotein complex
Organism: Homo sapiens
Complex Portal accession: CPX-26502
Also called: U4atac/U6atac x U5 tri-snRNP complex; Minor spliceosome tri-snRNP complex
Assembly: Hetero38-mer

Minor spliceosome pre-catalytic complex. The Minor spliceosome catalyses the removal of an atypical (U12) class of eukaryotic precursor-mRNA (pre-mRNA) introns and is thought to excise approximately 1 in 300 introns in human pre-mRNA. U12 introns constitute roughly 0.5% of all introns, and are recognizable by their non-consensus AT-AC termini as well as a high degree of conservation at the 5' splice site. U12-dependent introns are thought to be evolutionarily ancient but absent in many species including model organisms such as Caenorhabditis elegans and Saccharomyces cerevisiae. The minor spliceosome contains several specific low-abundance snRNPs, including U11, U12, U4atac, U6atac and the common U5 snRNP also present in the major spliceosome. U12-type intron containing genes are mainly related to information processing functions, including DNA replication and repair, transcription, RNA processing, and translation, but can also be found in genes related to cytoskeletal organization, vesicular transport, and voltage-gated ion channel activity. The tripartate U4atac/U6atac.U5 snRNP (this complex) is formed upon association with the minor A complex (CPX-26489), generating the fully assembled pre-B spliceosome complex which undergoes substantial remodelling to become the activated minor spliceosome.

Properties: The U4atac/U6atac.U5 tri-snRNP is recruited by the the U11/U12 di-snRNP complex to form the pre-B spliceosome complex. The U11 snRNP (CPX-26485) binds to the tri-snRNP primarily through an interaction with the U5 snRNP component, while the U12 snRNP (CPX-26487) interacts with the tri-snRNP at the U4atac/U6atac (CPX-26500) interface. The minor tri-snRNP, similar to the major tri-snRNP is stabilized by PRPF3, PRPF6, PRPF31 and SNU13. The minor tri-sRNP has two additional components: 1) CENATAC which specifically recognizes the 5'cap of U4atac snRNA and the central stem loop of the U6atac snRNA, and 2) TXNL4B which occupies the same location as it's counterpart TXNL4A (P83876) in the major tri-snRNP complex (CPX-2391). SNRNP27 (Q8WVK2), RBM42 (Q9BTD8) and CD2BP2 (O95400) present in the major spliceosome tri-snRNP (CPX-2391) and the shared U5snRNP (CPX-26421), respectively, are not present in the minor spliceosome tri-snRNP complex.

Gene Ontology: spliceosomal tri-snRNP complex assembly (GO:0000244); U4atac/U6atac x U5 tri-snRNP complex (GO:0071009); RNA exonuclease activity (GO:0004532)

Components:
1. PRPF4 (U4/U6 small nuclear ribonucleoprotein Prp4, UniProt O43172), 1 copy
2. SART1 (U4/U6.U5 tri-snRNP-associated protein 1, UniProt O43290), 1 copy
3. PRPF3 (U4/U6 small nuclear ribonucleoprotein Prp3, UniProt O43395), 1 copy
4. SNRNP200 (U5 small nuclear ribonucleoprotein 200 kDa helicase, UniProt O75643), 1 copy
5. PRPF6 (Pre-mRNA-processing factor 6, UniProt O94906), 1 copy
6. LSM8 (U6 snRNA-associated Sm-like protein LSm8, UniProt O95777), 1 copy
7. SNRPB (Small nuclear ribonucleoprotein-associated proteins B and B', UniProt P14678), 2 copies
8. SNU13 (NHP2-like protein 1, UniProt P55769), 1 copy
9. SNRPE (Small nuclear ribonucleoprotein E, UniProt P62304), 2 copies
10. SNRPF (Small nuclear ribonucleoprotein F, UniProt P62306), 2 copies
11. SNRPG (Small nuclear ribonucleoprotein G, UniProt P62308), 2 copies
12. LSM3 (U6 snRNA-associated Sm-like protein LSm3, UniProt P62310), 1 copy
13. LSM6 (U6 snRNA-associated Sm-like protein LSm6, UniProt P62312), 1 copy
14. SNRPD1 (Small nuclear ribonucleoprotein Sm D1, UniProt P62314), 2 copies
15. SNRPD2 (Small nuclear ribonucleoprotein Sm D2, UniProt P62316), 2 copies
16. SNRPD3 (Small nuclear ribonucleoprotein Sm D3, UniProt P62318), 2 copies
17. EFTUD2 (116 kDa U5 small nuclear ribonucleoprotein component, UniProt Q15029), 1 copy
18. USP39 (Ubiquitin carboxyl-terminal hydrolase 39, UniProt Q53GS9), 1 copy
19. PRPF8 (Pre-mRNA-processing-splicing factor 8, UniProt Q6P2Q9), 1 copy
20. CENATAC (Centrosomal AT-AC splicing factor, UniProt Q86UT8), 1 copy
21. PRPF31 (U4/U6 small nuclear ribonucleoprotein Prp31, UniProt Q8WWY3), 1 copy
22. SNRNP40 (U5 small nuclear ribonucleoprotein 40 kDa protein, UniProt Q96DI7), 1 copy
23. DDX23 (Probable ATP-dependent RNA helicase DDX23, UniProt Q9BUQ8), 1 copy
24. TXNL4B (Thioredoxin-like protein 4B, UniProt Q9NX01), 1 copy
25. LSM7 (U6 snRNA-associated Sm-like protein LSm7, UniProt Q9UK45), 1 copy
26. LSM2 (U6 snRNA-associated Sm-like protein LSm2, UniProt Q9Y333), 1 copy
27. LSM5 (U6 snRNA-associated Sm-like protein LSm5, UniProt Q9Y4Y9), 1 copy
28. LSM4 (U6 snRNA-associated Sm-like protein LSm4, UniProt Q9Y4Z0), 1 copy
29. RNA URS0000443498_9606, 1 copy
30. RNA URS0000631BD4_9606, 1 copy
31. RNA URS000075ADBA_9606, 1 copy

EC: 3.4.19.12, 3.6.4.13
Rhea reactions: RHEA:13065
Reactome: R-HSA-77469
hu.MAP: huMAP3_04033.1
Evidence: biological system reconstruction evidence based on inference from background scientific knowledge used in manual assertion (ECO:0005547)
References: PMID 38484052, PMID 33509932, PMID 23074130, PMID 28965864